Possible Homo sapiens genes, matched automatically to the figure's text: TAL1, GPD1, GPD2, PGK1, ENO2, PDA1, ENO1, ACO1, MDH2, ACO2, BDH1, IDH1, IDH2

Caption: A schematic representation of carbon metabolism in wine yeast, including glycolysis, pentose phosphate pathway and tricarboxylic acid (TCA) cycle.
Paper: Yeast's balancing act between ethanol and glycerol production in low‐alcohol wines. Hugh D. Goold, et al. Microb Biotechnol. 2017 Mar;10(2):264-278. PMC5328816, F6
Pathway figure: A schematic representation of carbon metabolism in wine yeast, including glycolysis, pentose phosphate pathway and tricarboxylic acid (TCA) cycle
